NrdR regulon
Pirellula staleyi DSM 6068, RegPrecise 3

Biological process: Deoxyribonucleotide biosynthesis
Effector: Deoxyribonucleotides
Regulator family: NrdR
Regulator locus tag: Psta_2521
Regulog: NrdR - Planctomycetes
Regulator type: Transcription factor
Regulation mode: repressor
Size: 3 genes in 2 operons
Method: comparative genomics reconstruction; positions are relative to the first gene's start codon

Regulated operons:
- nrdA-nrdB. Sites: TGACAATCCCTGGGGG at -341 (score 3.4); ACCCAATTAGTTGTGC at -309 (score 3.8). Genes: nrdA (Psta_1278): Ribonucleotide reductase of class Ia (aerobic), alpha subunit (EC 1.17.4.1); nrdB (Psta_1277): Ribonucleotide reductase of class Ia (aerobic), beta subunit (EC 1.17.4.1).
- nrdJ. Sites: GCACAACCTGTTGTGC at -443 (score 4.9); TCACAACTGGTTGATT at -410 (score 3.7); CCACAATAGATGGTGT at -218 (score 5); TCCCAACACGTTGGTT at -102 (score 4.1). Genes: nrdJ (Psta_0580): Ribonucleotide reductase of class II (coenzyme B12-dependent) (EC 1.17.4.1).
